Block diagram of JAK-STAT pathway
Complex Systems Biology Approach To Understanding Coordination of JAK-STAT Signaling. Radina P. Soebiyanto, et al. Biosystems. ;90(3):830-842. PMC2128044, Fig. 2

Text mining of the figure suggests these Homo sapiens genes: STAT6, SOCS1, STAT3, IFNA1, PTPN11, STAT5B, STAT2, JAK1, STAT1, TYK2, STAT5A, JAK3, JAK2, STAT4
